Ligand: CALCB
Organism: Homo sapiens
Protein name: Calcitonin gene-related peptide 2

Receptors in cell-cell communication lists:
CALCR (Calcitonin receptor): listed by Baccin 2019 (via LIANA), CellChatDB (via LIANA), CellChatDB v2, CellPhoneDB (via LIANA), CellPhoneDB v5, CellTalkDB, Cellinker (via LIANA), ConnectomeDB2025, EMBRACE (via LIANA), Guide to Pharmacology (via LIANA), LIANA consensus, LRdb, NicheNet v1, NicheNet v2, OmniPath ligrecextra, Ramilowski 2015, connectomeDB2020, iTALK; CALCR signalling; secreted signaling; KEGG: hsa04080; Signaling by Calcitonin; ligand-receptor; secreted ligand; literature supported; stimulation; PMID 15692146, 12565884, 10342886, 14722252, 11023820, 7588285, 2158663, 9487987, 11033437
CALCRL (Calcitonin gene-related peptide type 1 receptor): listed by Baccin 2019 (via LIANA), CellChatDB (via LIANA), CellChatDB v2, CellTalkDB, Cellinker (via LIANA), ConnectomeDB2025, EMBRACE (via LIANA), Guide to Pharmacology (via LIANA), LIANA consensus, LRdb, NicheNet v1, NicheNet v2, OmniPath ligrecextra, Ramilowski 2015, connectomeDB2020, iTALK; CALCR signalling; secreted signaling; KEGG: hsa04080; secreted ligand; inferred from the human pair; literature supported; stimulation; PMID 12196113, 27784654, 12234182, 3001670, 9620797, 11693189, 8626685, 14668209, 10347248
RAMP1 (Receptor activity-modifying protein 1): listed by Baccin 2019 (via LIANA), CellTalkDB, ConnectomeDB2025, EMBRACE (via LIANA), Guide to Pharmacology (via LIANA), HPMR (via LIANA), LIANA consensus, LRdb, NicheNet v1, NicheNet v2, OmniPath ligrecextra, Ramilowski 2015, connectomeDB2020, iTALK; secreted ligand; literature supported; stimulation; PMID 12529937, 15692146, 18599553, 27784654, 9620797, 11693189
RAMP2 (Receptor activity-modifying protein 2): listed by Baccin 2019 (via LIANA), CellTalkDB, EMBRACE (via LIANA), Guide to Pharmacology (via LIANA), LIANA consensus, LRdb, NicheNet v1, NicheNet v2, OmniPath ligrecextra; predicted; stimulation; PMID 26423127, 9620797, 11693189, 16531504
RAMP3 (Receptor activity-modifying protein 3): listed by CellTalkDB, ConnectomeDB2025, Guide to Pharmacology (via LIANA), LIANA consensus, LRdb, NicheNet v1, NicheNet v2, OmniPath ligrecextra; predicted; stimulation; PMID 26423127, 15692146, 18599553, 11693189, 10347248
ADCYAP1R1 (Pituitary adenylate cyclase-activating polypeptide type I receptor): listed by CellTalkDB, LIANA consensus, LRdb, NicheNet v1, OmniPath ligrecextra; predicted; PMID 32196115
ADRB2 (Beta-2 adrenergic receptor): listed by CellTalkDB, LIANA consensus, LRdb, NicheNet v1, OmniPath ligrecextra; predicted; PMID 32196115
ADRB3 (Beta-3 adrenergic receptor): listed by CellTalkDB, LIANA consensus, LRdb, NicheNet v1, OmniPath ligrecextra; predicted; PMID 32196115
GPR20 (G protein-coupled receptor 20): listed by CellTalkDB, LIANA consensus, LRdb, NicheNet v1, OmniPath ligrecextra; predicted; PMID 32196115
GPR84 (G protein-coupled receptor 84): listed by CellTalkDB, LIANA consensus, LRdb, NicheNet v1, OmniPath ligrecextra; predicted; PMID 32196115
PTH1R (Parathyroid hormone/parathyroid hormone-related peptide receptor): listed by CellTalkDB, LIANA consensus, LRdb, NicheNet v1, OmniPath ligrecextra; predicted; PMID 32196115
TSHR (Thyrotropin receptor): listed by CellTalkDB, LIANA consensus, LRdb, NicheNet v1, OmniPath ligrecextra; predicted; PMID 32196115
VIPR1 (Vasoactive intestinal polypeptide receptor 1): listed by CellTalkDB, LIANA consensus, LRdb, NicheNet v1, OmniPath ligrecextra; predicted; PMID 32196115
CALCRL+RAMP1: listed by CellPhoneDB v5, ICELLNET v2, OmniPath ligrecextra; Signaling by Calcitonin; ligand-receptor; PMID 9620797, 15361343
ADORA2A (Adenosine receptor A2a): listed by NicheNet v1; predicted
ADORA2B (Adenosine receptor A2b): listed by NicheNet v1; predicted
ADRB1 (Beta-1 adrenergic receptor): listed by NicheNet v1; predicted
AVPR2 (Vasopressin V2 receptor): listed by NicheNet v1; predicted
CALCR+RAMP1: listed by CellChatDB v2; CALC signalling; secreted signaling; PMID 30741933, 18599553
CALCR+RAMP2: listed by CellChatDB v2; CALC signalling; secreted signaling; PMID 30741933, 18599553
CALCR+RAMP3: listed by CellChatDB v2; CALC signalling; secreted signaling; PMID 30741933, 18599553
CRHR1 (Corticotropin-releasing hormone receptor 1): listed by NicheNet v1; predicted
CRHR2 (Corticotropin-releasing hormone receptor 2): listed by NicheNet v1; predicted
DRD1 (Dopamine receptor D1): listed by NicheNet v1; predicted
DRD5 (Dopamine receptor D5): listed by NicheNet v1; predicted
FSHR (Follicle-stimulating hormone receptor): listed by NicheNet v1; predicted
GCGR (Glucagon receptor): listed by NicheNet v1; predicted
GHRHR (Growth hormone-releasing hormone receptor): listed by NicheNet v1; predicted
GIPR (Gastric inhibitory polypeptide receptor): listed by NicheNet v1; predicted
GLP1R (Glucagon-like peptide 1 receptor): listed by NicheNet v1; predicted
GLP2R (Glucagon-like peptide 2 receptor): listed by NicheNet v1; predicted
GPBAR1 (G protein-coupled bile acid receptor 1): listed by NicheNet v1; predicted
GPR15 (G protein-coupled receptor 15): listed by NicheNet v1; predicted
GPR150 (Probable G protein-coupled receptor 150): listed by NicheNet v1; predicted
GPR176 (G protein-coupled receptor 176): listed by NicheNet v1; predicted
GPR25 (C-X-C chemokine receptor GPR25): listed by NicheNet v1; predicted
GPR27 (Probable G protein-coupled receptor 27): listed by NicheNet v1; predicted
GPR45 (Probable G protein-coupled receptor 45): listed by NicheNet v1; predicted
GPR83 (G protein-coupled receptor 83): listed by NicheNet v1; predicted
HRH2 (Histamine H2 receptor): listed by NicheNet v1; predicted
HTR4 (5-hydroxytryptamine receptor 4): listed by NicheNet v1; predicted
HTR6 (5-hydroxytryptamine receptor 6): listed by NicheNet v1; predicted
HTR7 (5-hydroxytryptamine receptor 7): listed by NicheNet v1; predicted
LHCGR (Lutropin-choriogonadotropic hormone receptor): listed by NicheNet v1; predicted
MC1R (Melanocyte-stimulating hormone receptor): listed by NicheNet v1; predicted
MC2R (Adrenocorticotropic hormone receptor): listed by NicheNet v1; predicted
MC3R (Melanocortin receptor 3): listed by NicheNet v1; predicted
MC4R (Melanocortin receptor 4): listed by NicheNet v1; predicted
MC5R (Melanocortin receptor 5): listed by NicheNet v1; predicted
NPSR1 (Neuropeptide S receptor): listed by NicheNet v1; predicted
PTGDR (Prostaglandin D2 receptor): listed by NicheNet v1; predicted
PTGER2 (Prostaglandin E2 receptor EP2 subtype): listed by NicheNet v1; predicted
PTGER4 (Prostaglandin E2 receptor EP4 subtype): listed by NicheNet v1; predicted
PTGIR (Prostacyclin receptor): listed by NicheNet v1; predicted
PTH2R (Parathyroid hormone 2 receptor): listed by NicheNet v1; predicted
RXFP1 (Relaxin receptor 1): listed by NicheNet v1; predicted
RXFP2 (Relaxin receptor 2): listed by NicheNet v1; predicted
SCTR (Secretin receptor): listed by NicheNet v1; predicted
TAAR1 (Trace amine-associated receptor 1): listed by NicheNet v1; predicted
VIPR2 (Vasoactive intestinal polypeptide receptor 2): listed by NicheNet v1; predicted